Pathway: 1,6-anhydro-N-acetylmuramate degradation
Organism: Brucella suis biovar 1 (strain 1330)

Class: Amino-sugar metabolism

Member: Anhydro-N-acetylmuramic acid kinase, gene anmK (BR0927), UniProt Q8G104, EC 2.7.1.170
  1,6-anhydro-N-acetyl-beta-muramate + ATP + H2O = N-acetyl-D-muramate 6-phosphate + ADP + H(+) [RHEA:24952]
  Evidence for the pathway: by sequence model
